MNXR199602: reaction in the MetaNetX namespace

Reaction: S-adenosyl-L-homocysteine (MNXM1102167) + BDGT-0 (MNXM1559619) + H(+) (MNXM1) = S-adenosyl-L-methionine (MNXM1363767) + glycerol dibiphytanyl glycerol tetraether (MNXM736349)
Mass and charge balanced.
Compounds:
- S-adenosyl-L-homocysteine (MNXM1102167; chebi:57856), C14H20N6O5S, charge 0, SMILES NC1=NC=NC2=C1N=CN2[C@@H]1O[C@H](CSCC[C@H]([NH3+])C(=O)[O-])[C@@H](O)[C@H]1O
- BDGT-0 (MNXM1559619; metacycM:CPD-25327), C87H174O6, charge 0, SMILES CC1CCCC(C)CCCC(C)CCC(C)CCCC(C)CCCC(C)CCCC(C)CCOC(CO)C(C)OCCC(C)CCCC(C)CCCC(C)CCCC(C)CCC(C)CCCC(C)CCCC(C)CCCC(C)CCOC(CO)COCCC(C)CCC1
- H(+) (MNXM1; mnx:PROTON), H, charge 1, SMILES [H+]
- S-adenosyl-L-methionine (MNXM1363767; chebi:59789), C15H23N6O5S, charge 1, SMILES C[S+](CC[C@H]([NH3+])C(=O)[O-])C[C@H]1O[C@@H](N2C=NC3=C2N=CN=C3N)[C@H](O)[C@@H]1O
- glycerol dibiphytanyl glycerol tetraether (MNXM736349; chebi:194021), C86H172O6, charge 0, SMILES CC1CCCC(C)CCCC(C)CCC(C)CCCC(C)CCCC(C)CCCC(C)CCOC(CO)COCCC(C)CCCC(C)CCCC(C)CCCC(C)CCC(C)CCCC(C)CCCC(C)CCCC(C)CCOC(CO)COCCC(C)CCC1
EC numbers: 2.1.1

The same reaction in each source database:
- MetaCyc RXN-22867: S-adenosyl-L-methionine + caldarchaeol-0 => S-adenosyl-L-homocysteine + BDGT-0 + H+
